# ROS1
Type: protein
Organism: Homo sapiens
Identifier: P08922
Protein name: Proto-oncogene tyrosine-protein kinase ROS

Curated causal relations that act on it:
- PTPN1 (Tyrosine-protein phosphatase non-receptor type 1) down-regulates ROS1 by dephosphorylation at Tyr2110 (FGLARDIyKNDYYRK), Tyr2114 (RDIYKNDyYRKRGEG), Tyr2115 (DIYKNDYyRKRGEGL).
  Evidence (PMID 17416557; Homo sapiens): In an approach to gain insight into the sequence-dependent dephosphorylation of multiple phosphotyrosyl-containing peptides by the phosphatases shp-1 and ptp1b, we applied a chromatographic technique for the analysis of the dephosphorylation products.
- PTPN6 (Tyrosine-protein phosphatase non-receptor type 6) down-regulates ROS1 by dephosphorylation at Tyr2274 (KNREGLNyMVLATEC).
  Evidence (PMID 11266449; Homo sapiens): Phosphorylated ros strongly and directly associates with shp-1.Overexpression Of shp-1 results in ros dephosphorylation and effectively downregulates ros-dependent proliferation and transformation
  Evidence (PMID 11266449; Homo sapiens): Overexpression of shp-1 results in ros dephosphorylation and effectively downregulates ros-dependent proliferation and transformation. We propose that shp-1 is an important downstream regulator of ros signaling.